A KEGG ortholog group

Functional classification
KEGG Orthology (KO) > Brite Hierarchies > Protein families: metabolism > Protein phosphatases and associated proteins
Protein phosphatases and associated proteins > Protein serine/threonine phosphatases > Phosphoprotein phosphatases (PPPs) > Protein phosphatase-1 > PP1-interacting proteins (PIPs)

Name of this ortholog: protein phosphatase 1 regulatory subunit 11
KEGG ortholog K17553
Symbol: PPP1R11

Genes in model organisms
Homo sapiens (human): PPP1R11
Mus musculus (house mouse): Ppp1r11
Drosophila melanogaster (fruit fly): CG13994, I-3
Caenorhabditis elegans (nematode): C07H6.2
Saccharomyces cerevisiae (budding yeast): YPI1
Arabidopsis thaliana (thale cress): INH3
Rattus norvegicus (rat): Ppp1r11
Danio rerio (zebrafish): ppp1r11
Schizosaccharomyces pombe (fission yeast): SPOM_SPAC6B12.13
Oryza sativa japonica (Japanese rice): 4335405, 4338259

Cross-references
GO: 0004864

References
Garcia-Gimeno MA et al. Molecular characterization of Ypi1, a novel Saccharomyces cerevisiae type 1 protein phosphatase inhibitor. J Biol Chem 278:47744-52 (2003) PMID:14506263
Zhang J et al. Identification and characterization of the human HCG V gene product as a novel inhibitor of protein phosphatase-1. Biochemistry 37:16728-34 (1998) PMID:9843442
